MNXR113511: pentalenolactone-D,2-oxoglutarate:oxygen oxidoreductase

Reaction: pentalenolactone D (MNXM12598) + 2-oxoglutarate (MNXM1368744) + O2 (MNXM735438) = pentalenolactone E (MNXM12599) + CO2 (MNXM13) + succinate (MNXM25) + H2O (WATER)
Mass and charge balanced.
Compounds:
- pentalenolactone D (MNXM12598; chebi:70787), C15H19O4, charge -1, SMILES C[C@@H]1C(=O)OC[C@H]2C(C(=O)[O-])=C[C@@H]3CC(C)(C)C[C@]312
- 2-oxoglutarate (MNXM1368744; chebi:16810), C5H4O5, charge -2, SMILES O=C([O-])CCC(=O)C(=O)[O-]
- O2 (MNXM735438; chebi:15379), O2, charge 0, SMILES O=O
- pentalenolactone E (MNXM12599; chebi:70788), C15H17O4, charge -1, SMILES C=C1C(=O)OC[C@H]2C(C(=O)[O-])=C[C@@H]3CC(C)(C)C[C@@]132
- CO2 (MNXM13; chebi:16526), CO2, charge 0, SMILES O=C=O
- succinate (MNXM25; chebi:30031), C4H4O4, charge -2, SMILES O=C([O-])CCC(=O)[O-]
- H2O (WATER; mnx:WATER), H2O, charge 0, SMILES [H]O[H]
EC numbers: 1.14.11.-; 1.14.11.36 (pentalenolactone F synthase)

The same reaction in each source database:
- KEGG R10143 (pentalenolactone-D,2-oxoglutarate:oxygen oxidoreductase): Pentalenolactone D + 2-Oxoglutarate + Oxygen <=> Pentalenolactone E + Succinate + CO2 + H2O
- MetaCyc RXN-12660: pentalenolactone D + dioxygen + 2-oxoglutarate => pentalenolactone E + succinate + CO2 + H2O
- Rhea 34583: pentalenolactone D + 2-oxoglutarate + O2 = pentalenolactone E + succinate + CO2 + H2O
- ModelSEED rxn23088 (pentalenolactone D dioxygenase; RXN-12660.c): O2 + 2-Oxoglutarate + pentalenolactone D = H2O + CO2 + Succinate + pentalenolactone E
- ModelSEED rxn40034 (pentalenolactone-D,2-oxoglutarate:oxygen oxidoreductase): O2 + 2-Oxoglutarate + Pentalenolactone D = H2O + CO2 + Succinate + Pentalenolactone E
